Type: peptide

Targets:
1. UT receptor [UTS2R] (agonist, full agonist; pKi 8.5; human; PMID 15852036)
2. UT receptor [Uts2r] (agonist, full agonist; pKi 8.8; rat; PMID 15852036)
3. UT receptor [Uts2r] (agonist, full agonist; pKi 8.4-8.6; mouse; PMID 11976263, 15852036)

Ligand: urotensin-II